Protein: RAB3IP (RAB3A interacting protein)
Species: Homo sapiens
Database: PhosphoSitePlus regulatory sites
Protein type: GEF; GEF, Rab
UniProt: Q96QF0

Modified sites with a known effect (2):
- S165 phosphorylation: LSRLRSPsVLEVREK | function: activity, induced | process: carcinogenesis, induced; exocytosis, induced | PMID 36797475
- S288 phosphorylation: KGHTRNKsTSSAMSG | function: molecular association, regulation; intracellular localization | process: cytoskeletal reorganization | protein binding: EXOC6 (induced) | note: inhibits binding to phosphatidylserine; ciliogenesis | PMID 23435566
